RWPs-induced apoptosis involving p73 and  UHRF1 deregulation in Jurkat cells and in an in vivo colorectal cancer model
Down-regulation of UHRF1, associated with re-expression of tumor suppressor genes, is a common feature of natural compounds exhibiting anti-cancer properties. Mahmoud Alhosin, et al. J Exp Clin Cancer Res. 2011;30(1):41-41. PMC3096999, Figure 3

Schematic representation of RWPs-induced apoptosis involving p73 and UHRF1 deregulation in Jurkat cells and in an in vivo colorectal cancer model. A. Schematic representation of RWPs-induced apoptosis involving p73 and UHRF1 deregulation in Jurkat cells. RWPs triggers production of reactive oxygen species (ROS) and putatively DNA damage. The activation of the p73 gene results in enhanced caspase 3 level inducing UHRF1 decrease with subsequent G1/S arrest and apoptosis. B. The pathway involved in vivo is similar to that observed in Jurkat cells by involving a down-regulation of UHRF1 with subsequent increase of p16INK4A gene expression. The down-regulation of UHRF1 is probably driven by p53 and/or p53. This is leading to an inhibition of tumor vascularization as a consequence of the down-regulation of the VEGF gene expression.

Possible Homo sapiens genes, matched automatically to the figure's text: GNAI2, CASP14, CASP7, GNAO1, CASP1, CASP10, GNAI1, PGF, CASP12, GNAI3, CASP6, CASP2, GNAT1, GNAT2, GNAL, CASP5, GNAZ, VEGFB, CASP3, GNAS, VEGFD, GNAT3, CASP8, CASP4, UHRF1, VEGFA, CASP9, VEGFC, TP53
